CDM-3008
Mus musculus, Comparative Toxicogenomics Database, MeSH C000655265

Effects on cell and tissue processes:
- CDM-3008 inhibits the reaction [Luteolin inhibits the reaction [Cisplatin results in increased negative regulation of mitochondrial membrane potential]], in Cochlea, Cell Line (PMID 38103742)
- CDM-3008 inhibits the reaction [Luteolin inhibits the reaction [Cisplatin results in increased positive regulation of apoptotic process]], in Cochlea, Cell Line (PMID 38103742)
- CDM-3008 inhibits the reaction [Luteolin inhibits the reaction [Cisplatin results in increased positive regulation of reactive oxygen species biosynthetic process]], in Cochlea, Cell Line (PMID 38103742)
